Relations of Homo sapiens PRKCQ in PhosphoSitePlus, through Pathway Commons

PRKCQ changes the state of CARD11 [PMID 16356853, 16356855, 16356856, 17098202, 17468049, 19706536 and 4 more]; PDPK1 [PMID 10455013, 12177059, 14623982, 15175348, 15302935, 15574783 and 100 more].
PRKCQ controls phosphorylation of ARHGEF6 [PMID 15302935, 15659558, 16094384, 16674116, 16964243, 17494752 and 54 more]; BAD [PMID 10558990, 10611223, 10926925, 10976111, 11020382, 11085518 and 125 more]; CARD11 [PMID 16356853, 16356855, 16356856, 17098202, 17468049, 19706536 and 3 more]; CBLB [PMID 19549985]; CCDC88A [PMID 23509302, 27621449, 31363053]; EZR [PMID 10893267, 10970850, 11146558, 12154370, 14504278, 14993232 and 50 more]; FOSL1 [PMID 17371847, 20068231, 21712546, 21822309, 22286759, 22617229 and 3 more]; H3C1 [PMID 6281254, 10856237, 10911985, 10949293, 11314006, 11784863 and 165 more]; H3C10 [PMID 6281254, 10856237, 10911985, 10949293, 11314006, 11784863 and 165 more]; H3C11 [PMID 6281254, 10856237, 10911985, 10949293, 11314006, 11784863 and 165 more]; H3C12 [PMID 6281254, 10856237, 10911985, 10949293, 11314006, 11784863 and 165 more]; H3C2 [PMID 6281254, 10856237, 10911985, 10949293, 11314006, 11784863 and 165 more]; H3C3 [PMID 6281254, 10856237, 10911985, 10949293, 11314006, 11784863 and 165 more]; H3C4 [PMID 6281254, 10856237, 10911985, 10949293, 11314006, 11784863 and 165 more]; H3C6 [PMID 6281254, 10856237, 10911985, 10949293, 11314006, 11784863 and 165 more]; H3C7 [PMID 6281254, 10856237, 10911985, 10949293, 11314006, 11784863 and 165 more]; H3C8 [PMID 6281254, 10856237, 10911985, 10949293, 11314006, 11784863 and 165 more]; HABP4 [PMID 14699138]; HEXIM1 [PMID 22821562, 31183407]; HPCAL1 [PMID 35403545]; ICAM3 [PMID 9268366, 11784723]; IRS1 [PMID 15364919, 16020478, 16914728, 17360977, 17709744, 18220336 and 27 more]; KRAS [PMID 9436858, 11585916, 16483930, 18182391, 18458061, 20802526 and 10 more]; LLGL1 [PMID 12725730, 20363803, 21406692, 21712546, 21857030, 21983960 and 8 more]; MSN [PMID 9516463, 10480873, 11146558, 14504278, 15634677, 15676024 and 25 more].
PRKCQ controls phosphorylation of NKD2 [PMID 23749302, 34433025]; NR2F6 [PMID 18701084]; PDPK1 [PMID 10455013, 12177059, 14623982, 15175348, 15302935, 15574783 and 97 more]; PPP1R12A [PMID 12563012, 14709404, 15226371, 15665049, 15665056, 16038801 and 20 more]; PTPN6 [PMID 15269224, 25876760, 28811476, 35258455]; PTPN7 [PMID 10559944, 14613483, 16479000, 18088087, 19690332, 20166139 and 11 more]; RANGAP1 [PMID 34110283]; RAPGEF2 [PMID 18796635, 19651622, 20071362, 20363803, 20736484, 22496350 and 10 more]; RASGRP1 [PMID 9819387, 15657177, 15899849]; RASGRP3 [PMID 12730099, 15657177]; RDX [PMID 11146558, 14504278, 15676024, 17447891, 19255442, 19395553 and 14 more]; STK39 [PMID 14988727]; TBK1 [PMID 18691976, 19369195, 20071362, 21145761, 22617229, 23186163 and 6 more]; WIPF1 [PMID 12504004, 16460447, 17711847, 24962707].
PRKCQ has its phosphorylation controlled by LCK [PMID 3919143, 10652356, 11376344, 12473184, 12738795, 16460447 and 2 more]; MAP4K3 [PMID 11772397, 12409308, 16009340, 16252004, 17192257, 18212246 and 10 more].
PRKCQ has its state changed by LCK [PMID 1708307, 3919143, 8125934, 8316840, 8319594, 8903320 and 24 more].